Gzmb: innate immunity interactions
Curated in InnateDB. Organism: Mus musculus.

- Bcl6 interacts with Gzmb (transcriptional regulation; Gzmb dna). chromatin immunoprecipitation assays, CD8-positive, alpha-beta T cell, spleen, PMID 17125145
- CREB1 interacts with Gzmb (physical association; Gzmb dna). electrophoretic mobility supershift assay, T cell, cytotoxic T-lymphocyte cell line, PMID 18724371; chromatin immunoprecipitation assays, T cell, cytotoxic T-lymphocyte cell line, PMID 18724371
- Cleavage reaction involving CASP3 and Gzmb (protein cleavage; Gzmb as enzyme, CASP3 as enzyme target). protease assay, T cell, T-lymphocyte cell line, PMID 15569669; protease assay, PMID 17179148; protease assay, T cell, PMID 7566124; protease assay, T cell, T-lymphocyte cell line, PMID 17283187; protease assay, PMID 8631895
- Cleavage reaction involving CASP3 and Gzmb (protein cleavage; Gzmb as enzyme, CASP3 as enzyme target; Gzmb dna). protease assay, T cell, T-lymphocyte cell line, PMID 15569669; protease assay, PMID 17179148; protease assay, T cell, PMID 7566124; protease assay, T cell, T-lymphocyte cell line, PMID 17283187; protease assay, PMID 8631895
- Cleavage reaction involving CASP7 and Gzmb (protein cleavage; Gzmb as enzyme, CASP7 as enzyme target). protease assay, T cell, T-lymphocyte cell line, PMID 17283187; protease assay, PMID 8631895
- Cleavage reaction involving CASP7 and Gzmb (protein cleavage; Gzmb as enzyme, CASP7 as enzyme target; Gzmb dna). protease assay, T cell, T-lymphocyte cell line, PMID 17283187; protease assay, PMID 8631895
- Cleavage reaction involving CD2AP and Gzmb (protein cleavage; Gzmb as enzyme, CD2AP as enzyme target). protease assay, T cell, T-lymphocyte cell line, PMID 17283187
- Cleavage reaction involving Casp3 and Gzmb (protein cleavage; Gzmb as enzyme, Casp3 as enzyme target). protease assay, PMID 17116752; protease assay, lymphocyte, lymphoma cell line, PMID 15280543; protease assay, macrophage, ascites, PMID 15569669; protease assay, PMID 17179148; protease assay, macrophage, ascites, PMID 17283187; protease assay, mast cell, mastocytoma cell line, PMID 9480818; protease assay, PMID 9174624
- Cleavage reaction involving Casp3 and Gzmb (protein cleavage; Gzmb as enzyme, Casp3 as enzyme target; Gzmb dna). protease assay, PMID 17116752; protease assay, lymphocyte, lymphoma cell line, PMID 15280543; protease assay, macrophage, ascites, PMID 15569669; protease assay, PMID 17179148; protease assay, macrophage, ascites, PMID 17283187; protease assay, mast cell, mastocytoma cell line, PMID 9480818; protease assay, PMID 9174624
- Cleavage reaction involving DFFA and Gzmb (protein cleavage; Gzmb as enzyme, DFFA as enzyme target). protease assay, PMID 10894162
- Cleavage reaction involving Gzmb and Bid (protein cleavage; Gzmb as enzyme, Bid as enzyme target). protease assay, PMID 17116752; protease assay, lymphocyte, lymphoma cell line, PMID 15280543; protease assay, macrophage, ascites, PMID 15569669; protease assay, skeletal muscle myoblast, myoblast cell line, PMID 17179148
- Cleavage reaction involving Gzmb and Bid (protein cleavage; Gzmb as enzyme, Bid as enzyme). protease assay, PMID 17116752; protease assay, lymphocyte, lymphoma cell line, PMID 15280543; protease assay, macrophage, ascites, PMID 15569669; protease assay, skeletal muscle myoblast, myoblast cell line, PMID 17179148
- Cleavage reaction involving Gzmb and Casp7 (protein cleavage; Gzmb as enzyme, Casp7 as enzyme target). protease assay, macrophage, ascites, PMID 17283187; protease assay, PMID 9174624
- Cleavage reaction involving Gzmb and Casp7 (protein cleavage; Gzmb as enzyme, Casp7 as enzyme target; Gzmb dna). protease assay, macrophage, ascites, PMID 17283187; protease assay, PMID 9174624
- Cleavage reaction involving Gzmb and Hopx (protein cleavage; Gzmb as enzyme, Hopx as enzyme target). protease assay, PMID 15280543
- Ep300 interacts with Gzmb (physical association; Gzmb dna). electrophoretic mobility supershift assay, T cell, cytotoxic T-lymphocyte cell line, PMID 18724371
- Gzmb interacts with Nfkb1 (physical association; Gzmb dna). chromatin immunoprecipitation assays, macrophage, splenocyte, PMID 19265115
- Gzmb interacts with Notch2 (transcriptional regulation; Gzmb dna). chromatin immunoprecipitation assays, T cell, cytotoxic T-lymphocyte cell line, PMID 18724371; electrophoretic mobility supershift assay, T cell, cytotoxic T-lymphocyte cell line, PMID 18724371
- Gzmb interacts with Stat3 (physical association; Gzmb dna). chromatin immunoprecipitation assays, CD8-positive, alpha-beta T cell, spleen, PMID 17125145
- Gzmb interacts with Stat5a (physical association; Gzmb dna). chromatin immunoprecipitation assays, CD8-positive, alpha-beta T cell, spleen, PMID 17125145
- Ikzf1 interacts with Gzmb (physical association). electrophoretic mobility shift assay, splenocyte, PMID 8663264; unspecified method, PMID 8663264
- Jun interacts with Gzmb (physical association). electrophoretic mobility shift assay, T cell, T-cell lymphoma cell, PMID 8663264; electrophoretic mobility supershift assay, splenocyte, PMID 8663264
- MIR223 interacts with Gzmb (transcriptional regulation; MIR223 rna, Gzmb rna). enzymatic study, epithelial cell, embryonic kidney cell line, PMID 20935160
- Notch1 interacts with Gzmb (physical association; Gzmb dna). chromatin immunoprecipitation assays, macrophage, splenocyte, PMID 19265115
- Rbpj interacts with Gzmb (physical association; Gzmb dna). chromatin immunoprecipitation assays, T cell, cytotoxic T-lymphocyte cell line, PMID 18724371
- Serpinb9 interacts with Gzmb (physical association). comigration in gel electrophoresis, splenocyte, PMID 17116752; comigration in sds page, PMID 16405655
- Serpinb9 interacts with Gzmb (physical association; Gzmb dna). comigration in gel electrophoresis, splenocyte, PMID 17116752; comigration in sds page, PMID 16405655